Pathway: UDP-N-acetyl-alpha-D-glucosamine biosynthesis
Organism: Haemophilus influenzae (strain ATCC 51907 / DSM 11121 / KW20 / Rd)

Class: Nucleotide-sugar biosynthesis

Sub-pathway: N-acetyl-alpha-D-glucosamine 1-phosphate from alpha-D-glucosamine 6-phosphate (route II)
Step 2 of 2: Bifunctional protein GlmU, gene glmU (HI_0642), UniProt P43889, EC 2.7.7.23, 2.3.1.157
  alpha-D-glucosamine 1-phosphate + acetyl-CoA = N-acetyl-alpha-D-glucosamine 1-phosphate + CoA + H(+) [RHEA:13725]
  N-acetyl-alpha-D-glucosamine 1-phosphate + UTP + H(+) = UDP-N-acetyl-alpha-D-glucosamine + diphosphate [RHEA:13509]
  Cofactors: Mg(2+)
  Location: Cytoplasm
  Evidence for the pathway: by sequence model

Sub-pathway: UDP-N-acetyl-alpha-D-glucosamine from N-acetyl-alpha-D-glucosamine 1-phosphate
Step 1 of 1: Bifunctional protein GlmU, gene glmU (HI_0642), UniProt P43889, EC 2.7.7.23, 2.3.1.157
  alpha-D-glucosamine 1-phosphate + acetyl-CoA = N-acetyl-alpha-D-glucosamine 1-phosphate + CoA + H(+) [RHEA:13725]
  N-acetyl-alpha-D-glucosamine 1-phosphate + UTP + H(+) = UDP-N-acetyl-alpha-D-glucosamine + diphosphate [RHEA:13509]
  Cofactors: Mg(2+)
  Location: Cytoplasm
  Function: Catalyzes the last two sequential reactions in the de novo biosynthetic pathway for UDP-N-acetylglucosamine (UDP-GlcNAc). The C-terminal domain catalyzes the transfer of acetyl group from acetyl coenzyme A to glucosamine-1-phosphate (GlcN-1-P) to produce N-acetylglucosamine-1-phosphate (GlcNAc-1-P), which is converted into UDP-GlcNAc by the transfer of uridine 5-monophosphate (from uridine 5-triphosphate), a reaction catalyzed by the N-terminal domain.
  Evidence for the pathway: by sequence model
